Tetrahydrofolate interconversion in Clostridium perfringens (strain ATCC 13124 / DSM 756 / JCM 1290 / NCIMB 6125 / NCTC 8237 / Type A)

Class: One-carbon metabolism

Member: Formate--tetrahydrofolate ligase, gene fhs (CPF_2785), UniProt Q0TMI3, EC 6.3.4.3
  (6S)-5,6,7,8-tetrahydrofolate + formate + ATP = (6R)-10-formyltetrahydrofolate + ADP + phosphate [RHEA:20221]
  Evidence for the pathway: by sequence model
Member: Bifunctional protein FolD, gene folD (CPF_2077), UniProt Q0TPD4, EC 1.5.1.5, 3.5.4.9
  (6R)-5,10-methylene-5,6,7,8-tetrahydrofolate + NADP(+) = (6R)-5,10-methenyltetrahydrofolate + NADPH [RHEA:22812]
  (6R)-5,10-methenyltetrahydrofolate + H2O = (6R)-10-formyltetrahydrofolate + H(+) [RHEA:23700]
  Function: Catalyzes the oxidation of 5,10-methylenetetrahydrofolate to 5,10-methenyltetrahydrofolate and then the hydrolysis of 5,10-methenyltetrahydrofolate to 10-formyltetrahydrofolate.
  Evidence for the pathway: by sequence model
Member: Serine hydroxymethyltransferase, gene glyA (CPF_2184), UniProt Q0TP32, EC 2.1.2.1
  (6R)-5,10-methylene-5,6,7,8-tetrahydrofolate + glycine + H2O = (6S)-5,6,7,8-tetrahydrofolate + L-serine [RHEA:15481]
  Cofactors: pyridoxal 5'-phosphate
  Location: Cytoplasm
  Function: Catalyzes the reversible interconversion of serine and glycine with tetrahydrofolate (THF) serving as the one-carbon carrier. This reaction serves as the major source of one-carbon groups required for the biosynthesis of purines, thymidylate, methionine, and other important biomolecules. Also exhibits THF-independent aldolase activity toward beta-hydroxyamino acids, producing glycine and aldehydes, via a retro-aldol mechanism.
  Evidence for the pathway: by sequence model
